Category: Serine palmitoyltransferase
Organism: Homo sapiens
Source: scConnect, family

Members (5):
1. SPTLC1, SPTLC2, SPTLC3, SPTSSA, SPTSSB